Cryptochrome-2 (gene CRY2, UniProt Q49AN0, HMDBP08265, locus 11p11.2)

Organism: Homo sapiens
Location: Nucleus; Cytoplasm
General function: Involved in DNA photolyase activity
Specific function: Blue light-dependent regulator of the circadian feedback loop. Inhibits CLOCK|NPAS2-ARNTL E box-mediated transcription. Acts, in conjunction with CRY2, in maintaining period length and circadian rhythmicity. Has no photolyase activity. Capable of translocating circadian clock core proteins such as PER proteins to the nucleus. May inhibit CLOCK|NPAS2-ARNTL transcriptional activity through stabilizing the unphosphorylated form of ARNTL
Domains: DNA_photolyase (PF00875), FAD_binding_7 (PF03441)

Associated metabolites
FAD

Gene Ontology
Function: dna photolyase activity; catalytic activity; lyase activity; carbon-carbon lyase activity
Process: dna repair; dna metabolic process; metabolic process; cellular macromolecule metabolic process; macromolecule metabolic process

References
PMID 14702039, PMID 15489334, PMID 16554811, PMID 9734811, PMID 8909283, PMID 10531061, PMID 17463251, PMID 9801304